GCN1L1: innate immunity interactions
Curated in InnateDB. Organism: Homo sapiens.

BMI1 interacts with GCN1L1 (physical association). coimmunoprecipitation, epithelial cell, prostate gland, PMID 24457600; affinity chromatography technology, PMID 24457600
GCN1L1 interacts with Stat3 (physical association). pull down, epithelial cell, embryonic kidney cell line, PMID 24013128
RNF2 interacts with GCN1L1 (physical association). anti bait coimmunoprecipitation, epithelial cell, prostate gland, PMID 24457600; affinity chromatography technology, PMID 24457600
SUZ12 interacts with GCN1L1 (physical association). anti bait coimmunoprecipitation, epithelial cell, prostate gland, PMID 24457600; affinity chromatography technology, PMID 24457600